heteronemin
Homo sapiens, Comparative Toxicogenomics Database, MeSH C493748

Heteronemin results in decreased expression of mRNA:
- CASP2, CCND1, CDKN1A, MMP9, PCNA, TP53 (PMID 35151786)

Heteronemin results in increased expression of protein modified form:
- CASP3, CASP8, CASP9 (PMID 35151786)

Heteronemin results in decreased expression of protein modified form:
- MAPK1, MAPK3, STAT3 (PMID 35151786)

Heteronemin results in increased expression of protein:
- CASP8, CYCS (PMID 35151786)

Heteronemin results in decreased expression of protein:
- CCND1 (PMID 35151786)

Heteronemin affects the expression of mRNA:
- CDKN1A (PMID 35151786)

Heteronemin results in decreased phosphorylation of protein:
- KDR (PMID 35151786)

Heteronemin results in increased expression of mRNA:
- MMP9 (PMID 35151786)

Interactions in context:
- heteronemin inhibits the reaction [tetraiodothyroacetic acid results in increased expression of CASP2 mRNA] (PMID 35151786)
- heteronemin promotes the reaction [tetraiodothyroacetic acid results in decreased expression of CASP2 mRNA] (PMID 35151786)
- tetraiodothyroacetic acid inhibits the reaction [heteronemin results in decreased expression of CASP2 mRNA] (PMID 35151786)
- heteronemin promotes the reaction [tetraiodothyroacetic acid results in increased expression of CASP3 protein modified form] (PMID 35151786)
- nano-diamino-tetrac promotes the reaction [heteronemin results in increased expression of CASP3 protein modified form] (PMID 35151786)
- tetraiodothyroacetic acid promotes the reaction [heteronemin results in increased expression of CASP3 protein modified form] (PMID 35151786)
- heteronemin promotes the reaction [tetraiodothyroacetic acid results in increased expression of CASP8 protein modified form] (PMID 35151786)
- nano-diamino-tetrac inhibits the reaction [heteronemin results in increased expression of CASP8 protein modified form] (PMID 35151786)
- [tetraiodothyroacetic acid affects the susceptibility to heteronemin] which results in increased expression of CASP8 protein modified form (PMID 35151786)
- tetraiodothyroacetic acid inhibits the reaction [heteronemin results in increased expression of CASP9 protein modified form] (PMID 35151786)
- [heteronemin affects the susceptibility to tetraiodothyroacetic acid] which results in decreased expression of CCND1 protein (PMID 35151786)
- heteronemin inhibits the reaction [tetraiodothyroacetic acid results in decreased expression of CCND1 mRNA] (PMID 35151786)
- heteronemin promotes the reaction [nano-diamino-tetrac results in decreased expression of CCND1 protein] (PMID 35151786)
- [nano-diamino-tetrac affects the susceptibility to heteronemin] which results in increased expression of CCND1 protein (PMID 35151786)
- nano-diamino-tetrac promotes the reaction [heteronemin results in decreased expression of CCND1 protein] (PMID 35151786)
- [tetraiodothyroacetic acid affects the susceptibility to heteronemin] which results in decreased expression of CCND1 mRNA (PMID 35151786)
- [tetraiodothyroacetic acid affects the susceptibility to heteronemin] which results in increased expression of CCND1 protein (PMID 35151786)
- tetraiodothyroacetic acid promotes the reaction [heteronemin results in decreased expression of CCND1 protein] (PMID 35151786)
- heteronemin inhibits the reaction [tetraiodothyroacetic acid results in decreased expression of CDKN1A mRNA] (PMID 35151786)
- heteronemin inhibits the reaction [tetraiodothyroacetic acid results in increased expression of CDKN1A mRNA] (PMID 35151786)
- tetraiodothyroacetic acid inhibits the reaction [heteronemin affects the expression of CDKN1A mRNA] (PMID 35151786)
- tetraiodothyroacetic acid inhibits the reaction [heteronemin results in decreased expression of CDKN1A mRNA] (PMID 35151786)
- tetraiodothyroacetic acid promotes the reaction [heteronemin results in increased expression of CYCS protein] (PMID 35151786)
- [heteronemin affects the susceptibility to tetraiodothyroacetic acid] which results in decreased expression of MAPK1 protein modified form (PMID 35151786)
- heteronemin promotes the reaction [nano-diamino-tetrac results in decreased expression of MAPK1 protein modified form] (PMID 35151786)
- heteronemin promotes the reaction [tetraiodothyroacetic acid results in decreased expression of MAPK1 protein modified form] (PMID 35151786)
- tetraiodothyroacetic acid promotes the reaction [heteronemin results in decreased expression of MAPK1 protein modified form] (PMID 35151786)
- [heteronemin affects the susceptibility to tetraiodothyroacetic acid] which results in decreased expression of MAPK3 protein modified form (PMID 35151786)
- heteronemin promotes the reaction [nano-diamino-tetrac results in decreased expression of MAPK3 protein modified form] (PMID 35151786)
- heteronemin promotes the reaction [tetraiodothyroacetic acid results in decreased expression of MAPK3 protein modified form] (PMID 35151786)
- tetraiodothyroacetic acid promotes the reaction [heteronemin results in decreased expression of MAPK3 protein modified form] (PMID 35151786)
- heteronemin inhibits the reaction [tetraiodothyroacetic acid results in decreased expression of MMP9 mRNA] (PMID 35151786)
- tetraiodothyroacetic acid inhibits the reaction [heteronemin results in increased expression of MMP9 mRNA] (PMID 35151786)
- heteronemin inhibits the reaction [tetraiodothyroacetic acid results in increased expression of PCNA protein] (PMID 35151786)
- heteronemin promotes the reaction [tetraiodothyroacetic acid results in decreased expression of PCNA mRNA] (PMID 35151786)
- [nano-diamino-tetrac affects the susceptibility to heteronemin] which results in increased expression of PCNA protein (PMID 35151786)
- [tetraiodothyroacetic acid affects the susceptibility to heteronemin] which results in increased expression of PCNA protein (PMID 35151786)
- tetraiodothyroacetic acid promotes the reaction [heteronemin results in decreased expression of PCNA mRNA] (PMID 35151786)
- [heteronemin affects the susceptibility to nano-diamino-tetrac] which results in decreased expression of STAT3 protein modified form (PMID 35151786)
- [heteronemin co-treated with nano-diamino-tetrac] results in decreased expression of STAT3 protein (PMID 35151786)
- [heteronemin co-treated with tetraiodothyroacetic acid] results in decreased expression of STAT3 protein (PMID 35151786)
- heteronemin inhibits the reaction [nano-diamino-tetrac results in increased expression of STAT3 protein modified form] (PMID 35151786)
- heteronemin affects the activity of and affects the localization of TARDBP protein (PMID 23963116)
- [heteronemin affects the susceptibility to tetraiodothyroacetic acid] which results in decreased expression of TP53 mRNA (PMID 35151786)
- heteronemin promotes the reaction [tetraiodothyroacetic acid results in decreased expression of TP53 mRNA] (PMID 35151786)
- tetraiodothyroacetic acid promotes the reaction [heteronemin results in decreased expression of TP53 mRNA] (PMID 35151786)

Effects on cell and tissue processes:
- heteronemin promotes the reaction [tetraiodothyroacetic acid results in increased negative regulation of cell migration], in Lung, Cell Line, Tumor (PMID 35151786)
- heteronemin results in increased negative regulation of cell migration, in Lung, Cell Line, Tumor (PMID 35151786)
- [heteronemin affects the susceptibility to nano-diamino-tetrac] which results in increased negative regulation of cellular metabolic process, in Lung, Cell Line, Tumor (PMID 35151786)
- [heteronemin affects the susceptibility to tetraiodothyroacetic acid] which results in increased negative regulation of cellular metabolic process, in Lung, Cell Line, Tumor (PMID 35151786)
- heteronemin results in increased negative regulation of cellular metabolic process, in Lung, Cell Line, Tumor (PMID 35151786)
- nano-diamino-tetrac promotes the reaction [heteronemin results in increased negative regulation of cellular metabolic process], in Lung, Cell Line, Tumor (PMID 35151786)
- tetraiodothyroacetic acid promotes the reaction [heteronemin results in increased negative regulation of cellular metabolic process], in Lung, Cell Line, Tumor (PMID 35151786)
- heteronemin results in increased negative regulation of mitotic cell cycle, in Lung, Cell Line, Tumor (PMID 35151786)
